Curated chemical-gene interactions, Comparative Toxicogenomics Database
Organism: Homo sapiens

The compound results in increased secretion of protein:
- IFNG, IL1B (PMID 18602257)

Compound: ribosome inactivating protein, Viscum (MeSH C009674)
